(R)-pantothenate biosynthesis in Saccharophagus degradans (strain 2-40 / ATCC 43961 / DSM 17024)

Class: Cofactor biosynthesis

Sub-pathway: (R)-pantoate from 3-methyl-2-oxobutanoate
Step 1 of 2: 3-methyl-2-oxobutanoate hydroxymethyltransferase, gene panB (Sde_3379), UniProt Q21F95, EC 2.1.2.11
  (6R)-5,10-methylene-5,6,7,8-tetrahydrofolate + 3-methyl-2-oxobutanoate + H2O = 2-dehydropantoate + (6S)-5,6,7,8-tetrahydrofolate [RHEA:11824]
  Cofactors: Mg(2+)
  Location: Cytoplasm
  Function: Catalyzes the reversible reaction in which hydroxymethyl group from 5,10-methylenetetrahydrofolate is transferred onto alpha-ketoisovalerate to form ketopantoate.
  Evidence for the pathway: by sequence model

Sub-pathway: beta-alanine from L-aspartate
Step 1 of 1: Aspartate 1-decarboxylase, gene panD (Sde_1062), UniProt Q21LV5, EC 4.1.1.11
  L-aspartate + H(+) = beta-alanine + CO2 [RHEA:19497]
  Cofactors: pyruvate
  Location: Cytoplasm
  Function: Catalyzes the pyruvoyl-dependent decarboxylation of aspartate to produce beta-alanine.
  Evidence for the pathway: by sequence model

Sub-pathway: (R)-pantothenate from (R)-pantoate and beta-alanine
Step 1 of 1: Pantothenate synthetase, gene panC (Sde_1061), UniProt Q21LV6, EC 6.3.2.1
  (R)-pantoate + beta-alanine + ATP = (R)-pantothenate + AMP + diphosphate + H(+) [RHEA:10912]
  Location: Cytoplasm
  Function: Catalyzes the condensation of pantoate with beta-alanine in an ATP-dependent reaction via a pantoyl-adenylate intermediate.
  Evidence for the pathway: by sequence model
